Relations of Homo sapiens LPO in HumanCyc, through Pathway Commons
The pairs below are inferred automatically from reactions and complexes. Any citations are for those, not for the pair itself.

LPO catalyses a step that follows the step catalysed by ACOX1 [PMID 17458872]; ACOX2 [PMID 8387517]; ACOX3; AOC1 [PMID 265188, 348097, 352945, 396883, 3349029, 7040832 and 25 more]; AOC2 [PMID 265188, 348097, 352945, 396883, 3349029, 8120219 and 19 more]; AOC3 [PMID 265188, 348097, 352945, 396883, 3349029, 8120219 and 21 more]; AOX1 [PMID 43154, 11050152, 14709625]; BZW1; CYBB; DAO [PMID 16616139]; DUOX1 [PMID 265188, 348097, 352945, 396883, 3349029, 8120219 and 19 more]; DUOX2 [PMID 265188, 348097, 352945, 396883, 3349029, 8120219 and 19 more]; ERO1A [PMID 11707280]; ERO1B [PMID 11707280]; GFER; HAO1; HAO2; IL4I1 [PMID 265188, 348097, 352945, 396883, 3349029, 8120219 and 18 more]; LOX [PMID 41816, 265188, 348097, 352945, 396883, 3349029 and 19 more]; LOXL1 [PMID 41816, 265188, 348097, 352945, 396883, 3349029 and 19 more]; LOXL2 [PMID 41816, 265188, 348097, 352945, 396883, 3349029 and 19 more]; LOXL3 [PMID 41816, 265188, 348097, 352945, 396883, 3349029 and 20 more]; LOXL4 [PMID 41816, 265188, 348097, 352945, 396883, 3349029 and 19 more]; MAOA [PMID 3996536, 4156831, 11134050, 11812236]; MAOB [PMID 3996536, 4156831, 11134050, 16402116].
LPO catalyses a step that follows the step catalysed by NOX1; NOX3; NOX4; NOX5; PAOX; PCYOX1; PIPOX [PMID 10642506, 10772957]; PNPO [PMID 12824491]; PPOX [PMID 8771201]; QSOX1; QSOX2; RNLS [PMID 265188, 348097, 352945, 396883, 3349029, 8120219 and 19 more]; SMOX [PMID 12141946, 12727196]; SOD1 [PMID 2853161]; SOD2 [PMID 10334867]; SOD3 [PMID 265188, 348097, 352945, 396883, 3349029, 3476950 and 27 more]; SUOX [PMID 956383]; XDH [PMID 6094556].
LPO controls consumption of betanidin; hydrogen peroxide [PMID 265188, 348097, 352945, 396883, 3349029, 8120219 and 21 more]; phenolic donor.
LPO controls production of betanidin quinone(2-); phenolic radical donor.